Caption: In this figure, 3b is a magnified illustration of the synaptic level shown in 3a. In 3a, Glu is the biochemical compound with the highest concentration in the mammalian brain[]. It is the carboxylate anion of glutamic acid, a non-essential α-amino acid used extensively for protein biosynthesis. Glu is the primary excitatory neurotransmitter in the CNS, where it activates neurons via its dedicated receptors[]. Within cells, Glu is typically stored in vesicles (3a.1), while extracellular Glu is recycled by plasma membrane transporters at a steady rate to avoid its accumulation in the extracellular space[]. Since ATP must bind both to the Na+/K+ (sodium/potassium) ATPase (3a.2) and to the plasma membrane Ca2+ ATPase (PMCA) (3a.3) to maintain the electrochemical potential of the cell membrane, TBI-related hypoxia results in ATP production impairment, and thereby to membrane depolarization. In 3b, the accumulation of extracellular Glu results in the opening of an excessive fraction of Ca2+-permeable Glu NMDARs (3b.7) and in the consequent flow of Ca2+ into the neuron (3b.8)[],[]. Simultaneously, a membrane potential decrease due to NMDAR activation results in the opening of voltage-gated Ca2+ channels (VLCCs) (3b.9), which leads to further membrane potential decrease. γ-aminobutyric acid (GABA) is produced from Glu by means of the tonically-active glutamic acid decarboxylase (GAD) enzyme (3a.16). In the mammalian CNS, it is the chief neurotransmitter responsible for inhibiting synaptic activity[, ], exerting its effect primarily via the activation of ionotropic GABAA receptors. GABA concentrations are relatively higher presynaptically, where its levels are controlled by phasically-active GAD[]. Synaptically-released GABA is uptaken by glia via GABA transporters (GATs) (3a.18) and converted to Glu in mitochondria (3a.19). Glu is then converted to glutamine (Gln) (3a.20) and transported by system A Gln transporters (SATs) back into neurons (3a.21), where Gln is reconverted to Glu, by the action of glutaminase (GLS-2) (3a.22) and reused to produce GABA[]. Subsequent to TBI, the number of GATs decreases partly due to the death of GABAergic neurons, where GATs are produced. This lowers the rate at which GABA is reuptaken by glia, such that the extracellular concentration of GABA increases and the rate of its conversion to Glu and then to Gln decreases[],[]. The net result of this process is a decrease in the amount of Gln which is exported from glia to the extracellular space and then to GABAergic neurons via SATs[]. After TBI, GABAergic signaling may be disrupted partly because of modifications to GABAA subunits, including the GABAA α1, α4, γ2 and δ subunits (3b.26). The earliest changes to the α1 subunit occur in the first day after injury and are brought about by disruptions of the pathway involving the Janus Kinase (JaK) and Signal Transducer and Activator of Transcription (STAT) protein (i.e. the JAK/STAT pathway) (3b.25)[],[],[]. Such disruptions result in neuronal membrane depolarization (3b.27) and in weaker downregulation of neuronal excitation (3b.28)[]. GABAB regulates gene expression by activating protein kinase A (PKA) (3b.30) in the presence of cyclic adenosine monophosphate (cAMP). This second messenger is bound to by cAMP (3b.29) response element-binding (CREB) proteins (3b.31), thereby increasing or decreasing the transcription of downstream genes (3b.32)[].
Paper: Multimodal Imaging of Neurometabolic Pathology due to Traumatic Brain Injury. John Darrell Van Horn, et al. Trends Neurosci. 2017 Jan;40(1):39-59. PMC6492940, F3
Pathway figure: Multimodal Imaging of Neurometabolic Pathology due to Traumatic Brain Injury
